L-lysine biosynthesis via DAP pathway in Clostridium tetani (strain Massachusetts / E88)

Class: Amino-acid biosynthesis

Sub-pathway: (S)-tetrahydrodipicolinate from L-aspartate
Step 3 of 4: 4-hydroxy-tetrahydrodipicolinate synthase, gene dapA (CTC_02294), UniProt Q891S3, EC 4.3.3.7
  L-aspartate 4-semialdehyde + pyruvate = (2S,4S)-4-hydroxy-2,3,4,5-tetrahydrodipicolinate + H2O + H(+) [RHEA:34171]
  Location: Cytoplasm
  Evidence for the pathway: by sequence model
Step 4 of 4: 4-hydroxy-tetrahydrodipicolinate reductase, gene dapB (CTC_02295), UniProt Q891S2, EC 1.17.1.8
  (S)-2,3,4,5-tetrahydrodipicolinate + NAD(+) + H2O = (2S,4S)-4-hydroxy-2,3,4,5-tetrahydrodipicolinate + NADH + H(+) [RHEA:35323]
  (S)-2,3,4,5-tetrahydrodipicolinate + NADP(+) + H2O = (2S,4S)-4-hydroxy-2,3,4,5-tetrahydrodipicolinate + NADPH + H(+) [RHEA:35331]
  Location: Cytoplasm
  Function: Catalyzes the conversion of 4-hydroxy-tetrahydrodipicolinate (HTPA) to tetrahydrodipicolinate.
  Evidence for the pathway: by sequence model
